A biochemical reaction

Equation:
N2-Succinyl-L-arginine + 2 H2O <=> N2-Succinyl-L-ornithine + CO2 + 2 Ammonia

Compounds:
H2O (C00001, H2O)
CO2 (C00011, CO2)
Ammonia (C00014, NH3)
N2-Succinyl-L-arginine (C03296, C10H18N4O5)
N2-Succinyl-L-ornithine (C03415, C9H16N2O5)

Substrate-product pairs:
N2-Succinyl-L-arginine / N2-Succinyl-L-ornithine (RC00024)

Pathways:
Arginine and proline metabolism (map00330)
Metabolic pathways (map01100)

Modules:
Arginine succinyltransferase pathway, arginine => glutamate (M00879)

The reaction described above: N2-succinyl-L-arginine iminohydrolase (decarboxylating)
KEGG reaction R04189

Enzymes:
N-succinylarginine dihydrolase (EC 3.5.3.23)

Orthologs:
succinylarginine dihydrolase (astB, K01484): E. coli astB

Cross-references:
RHEA: 19536
